Candidate Homo sapiens genes, from OCR of the figure and alias matching: DHH, IHH, SHH, KRAS, MSX2, ITK, SLC22A3, YAP1, TAFAZZIN, WWTR1, ATP8A2, TAM, STIM1

Caption: Oncogenic, immunosuppressive, and survival-promoting roles of the mevalonate pathway in PDAC. The mevalonate pathway contributes to PDAC pathogenesis through the biosynthesis of cholesterol, ubiquinone, and isoprenoids (FPP and GGPP). These metabolites support oncogenic processes by promoting mutant KRAS signaling, YAP/TAZ activation, lipid raft formation, and immune evasion. In addition to enhancing proliferation, tumor stemness, EMT, and redox balance, the pathway also contributes to ferroptosis and pyroptosis resistance through the regulation of ubiquinone biosynthesis and prenylation of key immune mediators. These processes reinforce therapy resistance and survival in the TME. ATP: Adenosine triphosphate; EMT: Epithelial-mesenchymal transition; FPP: Farnesyl pyrophosphate; GGPP: Geranylgeranyl pyrophosphate; KRAS: Kirsten rat sarcoma viral oncogene homolog; MDSC: Myeloid-derived suppressor cell; PDAC: Pancreatic ductal adenocarcinoma; TAM: Tumor-associated macrophage; TAZ: Transcriptional co-activator with PDZ-binding motif; TME: Tumor microenvironment; YAP: Yes-associated protein
Paper: Mevalonate pathway in pancreatic ductal adenocarcinoma: Mechanisms driving metabolic and cellular plasticity. Jenna N. Duttenhefner, et al. Cancer Pathog Ther. 2026 Mar;4(2). PMC12804131, F2
Pathway figure: Oncogenic, immunosuppressive, and survival-promoting roles of the mevalonate pathway in PDAC
